Automatic matches of the figure's words to Homo sapiens gene names (unchecked): PPA1, CDK5, APP

Caption: Pathological interactions between tau and Aβ in AD. This schematic illustrates one of the several proposed mechanisms linking Aβ accumulation to tau hyperphosphorylation and NFT formation. Aβ-induced calcium influx activates calpain, which cleaves p35 to p25, resulting in persistent CDK5 activation. Alongside GSK3β and DYRK1A, this contributes to tau phosphorylation and aggregation. The pathological cascade also involves mitochondrial dysfunction, synaptic damage, and axonal defects, ultimately promoting neurodegeneration. While this figure focuses on a specific pathway, other routes connecting Aβ and tau also exist
Paper: Interplay Between Aging and Tau Pathology in Alzheimer’s Disease: Mechanisms and Translational Perspectives. Mohammed Alrouji, et al. Antioxidants (Basel). 2025 Jul;14(7). PMC12291953, F5
Pathway figure: Pathological interactions between tau and AB in AD
